Transcription factor: MED15 (mediator complex subunit 15)
Species: Homo sapiens
Database: CollecTRI
Content: signed transcription factor to target gene interactions collected from curated and text-mined resources

Targets with no sign in the literature, counted as activated by default (1):
- NCF2 (neutrophil cytosolic factor 2): TRRUST; PMID 20025940
